Glycolysis in Buchnera aphidicola subsp. Acyrthosiphon pisum (strain 5A)

Class: Carbohydrate degradation

Sub-pathway: D-glyceraldehyde 3-phosphate and glycerone phosphate from D-glucose
Step 2 of 4: Glucose-6-phosphate isomerase, gene pgi (BUAP5A_566), UniProt B8D8D7, EC 5.3.1.9
  alpha-D-glucose 6-phosphate = beta-D-fructose 6-phosphate [RHEA:11816]
  Location: Cytoplasm
  Evidence for the pathway: by sequence model
Step 3 of 4: ATP-dependent 6-phosphofructokinase, gene pfkA (BUAP5A_299), UniProt B8D996, EC 2.7.1.11
  beta-D-fructose 6-phosphate + ATP = beta-D-fructose 1,6-bisphosphate + ADP + H(+) [RHEA:16109]
  Cofactors: Mg(2+)
  Regulation: Allosterically activated by ADP and other diphosphonucleosides, and allosterically inhibited by phosphoenolpyruvate.
  Location: Cytoplasm
  Function: Catalyzes the phosphorylation of D-fructose 6-phosphate to fructose 1,6-bisphosphate by ATP, the first committing step of glycolysis.
  Evidence for the pathway: by sequence model

Sub-pathway: pyruvate from D-glyceraldehyde 3-phosphate
Step 2 of 5: Phosphoglycerate kinase, gene pgk (BUAP5A_443), UniProt B8D9M8, EC 2.7.2.3
  (2R)-3-phosphoglycerate + ATP = (2R)-3-phospho-glyceroyl phosphate + ADP [RHEA:14801]
  Location: Cytoplasm
  Evidence for the pathway: by sequence model
Step 3 of 5: 2,3-bisphosphoglycerate-dependent phosphoglycerate mutase, gene gpmA (BUAP5A_298), UniProt B8D995, EC 5.4.2.11
  (2R)-2-phosphoglycerate = (2R)-3-phosphoglycerate [RHEA:15901]
  Evidence for the pathway: by sequence model
Step 4 of 5: Enolase, gene eno (BUAP5A_410), UniProt B8D9J5, EC 4.2.1.11
  (2R)-2-phosphoglycerate = phosphoenolpyruvate + H2O [RHEA:10164]
  Cofactors: Mg(2+)
  Location: Cytoplasm. Secreted. Cell surface
  Function: Catalyzes the reversible conversion of 2-phosphoglycerate (2-PG) into phosphoenolpyruvate (PEP). It is essential for the degradation of carbohydrates via glycolysis.
  Evidence for the pathway: by sequence model
